RTL8C (family with sequence similarity 127, member A)
Signalling relations curated in SPIKE. Organism: Homo sapiens.

Interacts with: ABL1 [PMID 17474147]; UBQLN1 (IP) [PMID 16713569]; HBP1 (Y2H) [PMID 16713569]; MTTP [PMID 17474147]